Pathway figure: LSS-triggered VEGF-ATOH8 signal axis mediates CRC m-CTCs survival
Paper: Shear stress activates ATOH8 via autocrine VEGF promoting glycolysis dependent-survival of colorectal cancer cells in the circulation. Qiong Huang, et al. J Exp Clin Cancer Res. 2020;39:25. PMC6993408, F6
Text mining of the figure suggests these Homo sapiens genes: LSS, HK2, G6PD, ATOH8

Caption: Schematic representation of the LSS-triggered VEGF-ATOH8 signal axis mediates CRC m-CTCs survival. The exposure of 4–20 dyn/cm2 LSS can upregulate ATOH8 expression by promoting autocrine VEGF secretion of colorectal cancer cells in the circulation. These ATOH8high m-CTCs possess an advantage in surviving and establishing distant metastases. Mechanically, in CRC m-CTCs responding to LSS stimulation, VEGF activates the downstream AKT pathway by acting on the VEGFR2 receptor, thereby facilitating ATOH8 expression. Meanwhile, ATOH8 advances HK2 transcription, which not only enhances the mitochondrial binding of HK2 to VDAC, but also inhibits ROS production through activating glycolysis. Both ultimately contribute to the survival of CRC m-CTCs
